TRBV21-1 (Homo sapiens): relations recorded in Comparative Toxicogenomics Database
Gene-to-gene relations here were derived automatically, often by joining two papers through a shared chemical. They need not mean that one gene acts on the other.

TRBV21-1 is affected by 3-isobutyl-1-methyl-7H-xanthine [PMID 16997883]; 8-Br-cAMP [PMID 16997883]; CGP 52608 [PMID 28238834]; dexamethasone [PMID 16997883].
TRBV21-1 is in a complex with RORA.